MNXR184890: intrinsic cysteine-dependent pyridinium-3,5-bisthiocarboxylic acid mononucleotide synthase

Reaction: diphosphate (MNXM11) + H(+) (MNXM1) + dehydroalanine residue (MNXM727952) + AMP (MNXM728294) + pyridinium-3-carboxylate-5-thiocarboxylate mononucleotide (MNXM745495) = ATP (MNXM3) + an [L-cysteine desulfurase] (MNXM6308) + pyridinium-3,5-dicarboxylate mononucleotide (MNXM745224)
Mass and charge balanced.
EC numbers: 4.4.1.37 (intrinsic cysteine-dependent pyridinium-3,5-bisthiocarboxylic acid mononucleotide synthase)

The same reaction in each source database:
- ModelSEED rxn42969: ATP + L-Cysteine-Desulfurases + P2CMN = PPi + AMP + 3 H+ + Thyroglobulin-aminoacrylates + PCTMN
